Caption: Partial monolignol biosynthetic pathway based on Ref. []. The pathway generates the primary monolignols 1 and, following incorporation into lignins via radical coupling reactions, the lignin H, G, and S units. p-Coumarate 3-hydroxylase (C3H), the enzyme of major focus here, is now understood to operate on p-coumarate esters of shikimic acid (shown), quinic acid, or possibly others, themselves produced by p-hydroxycinnamoyl-CoA: quinate/shikimate p-hydroxycinnamoyl transferases (HCTs) [], rather than directly on p-coumaroyl-CoA as previously thought (shown in gray). Enzymes on the remainder of the pathway have their standard abbreviations [] except for BMT. CAD cinnamyl alcohol dehydrogenase, CCoAOMT caffeoyl-CoA O-methyltransferase, CCR cinnamoyl-CoA reductase, COMT caffeic acid O-methyltransferase, F5H ferulate 5-hydroxylase. BMT is the assumed p-hydroxybenzoyl-CoA: monolignol transferase, an analog of the recently characterized putative p-coumaroyl-CoA: monolignol transferase [], which acylates a fraction of the monolignols, mainly sinapyl alcohol, in poplar prior to the export of lignin monomers to the wall; incorporation of these p-hydroxybenzoate conjugates into lignins results in the p-hydroxybenzoylation of the polymer that is readily seen in NMR spectra (Fig. )
Paper: Effects on Lignin Structure of Coumarate 3-Hydroxylase Downregulation in Poplar. John Ralph, et al. 2012;5(4):1009-1019. PMC4560085, F1
Pathway figure: Partial monolignol biosynthetic pathway based on Ref
